MetaCyc pathway class: Triterpenoid Biosynthesis

ModelSEED biochemistry holds 212 reactions in this class.

Broader classes: Terpenoid Biosynthesis; Secondary Metabolite Biosynthesis

Narrower classes: C30 Carotenoid Biosynthesis

Pathways whose reactions all fall in this class (30):
- α-amyrin biosynthesis (1 reactions)
- 4,4'-diapolycopenedioate biosynthesis (9 reactions)
- avenacin A-1 biosynthesis (7 reactions)
- avenacin A-2 biosynthesis (1 reactions)
- avenacin biosynthesis, initial reactions (2 reactions)
- baruol biosynthesis (1 reactions)
- betulinate biosynthesis (3 reactions)
- botryococcenes and methylated squalene biosynthesis (9 reactions)
- dammara-20,24-diene biosynthesis (1 reactions)
- des-methyl avenacin A-1 biosynthesis (3 reactions)
- diploterol and cycloartenol biosynthesis (5 reactions)
- epoxysqualene biosynthesis (5 reactions)
- ginsenosides biosynthesis (18 reactions)
- glycyrrhetinate biosynthesis (15 reactions)
- hopanoid biosynthesis (bacteria) (14 reactions)
- lupeol biosynthesis (1 reactions)
- mangrove triterpenoid biosynthesis (6 reactions)
- marneral biosynthesis (2 reactions)
- N-methylanthraniloyl-β-D-glucopyranose biosynthesis (2 reactions)
- oleanolate biosynthesis (4 reactions)
- pentacyclic triterpene biosynthesis (10 reactions)
- plant sterol biosynthesis (57 reactions)
- saponin biosynthesis II (15 reactions)
- saponin biosynthesis III (7 reactions)
- saponin biosynthesis IV (13 reactions)
- soybean saponin I biosynthesis (13 reactions)
- staphyloxanthin biosynthesis (11 reactions)
- superpathway of avenacin A biosynthesis (13 reactions)
- thalianol and derivatives biosynthesis (5 reactions)
- ursolate biosynthesis (3 reactions)